Anthrax toxin receptor 2 (gene ANTXR2, UniProt P58335, HMDBP07449, locus 4q21.21); also called CMG-2, Capillary morphogenesis gene 2 protein

Organism: Homo sapiens
Location: Isoform 3:Secreted
General function: Involved in metal ion binding
Specific function: Necessary for cellular interactions with laminin and the extracellular matrix
Domains: VWA (PF00092), Ant_C (PF05586), Anth_Ig (PF05587)

Associated metabolites:
Calcium; Magnesium; Manganese

Gene Ontology:
Component: cell part; membrane part; intrinsic to membrane; integral to membrane
Function: molecular transducer activity; signal transducer activity; receptor activity

References:
PMID 14702039, PMID 15815621, PMID 15489334, PMID 19690332, PMID 17974005, PMID 12700348, PMID 11683410, PMID 12551953, PMID 15337774, PMID 15243628, PMID 15079089, PMID 15326297, PMID 14508707, PMID 12973667, PMID 15725249